Equation: uridine(31) in tRNA = pseudouridine(31) in tRNA
Left side:
- uridine(31) in tRNA: GENERIC:10111; reactive part UMP residue (CHEBI:65315, position 31)
Right side:
- pseudouridine(31) in tRNA: GENERIC:10112; reactive part psi-uridine residue (CHEBI:65314, position 31)
Reaction SMILES (left to right): *O[C@H]1[C@@H](O)[C@H](N2C=CC(=O)NC2=O)O[C@@H]1COP(*)(=O)[O-]>>*O[C@H]1[C@@H](O)[C@H](C2=CNC(=O)NC2=O)O[C@@H]1COP(*)(=O)[O-]
Status: approved, chemically balanced.
Specific form of: a uridine in tRNA = a pseudouridine in tRNA (RHEA:54572)

Enzymes curated in Swiss-Prot (3 proteins, 3 organisms):
- Homo sapiens (Human): RPUSD2 (Q8IZ73; experimental; PMID:41136621, PMID:41698914)
- Saccharomyces cerevisiae (strain ATCC 204508 / S288c) (Baker's yeast): PUS6 (P53294; experimental; PMID:11406626)
- Mus musculus (Mouse): Rpusd2 (Q149F1; by similarity)

Literature: PMID:11406626

Enzyme classification: EC 5.4.99.42, tRNA pseudouridine(31) synthase
Gene Ontology function: GO:0160152 tRNA pseudouridine(31) synthase activity
Cross-references: MetaCyc RXN-12499
Rhea entry RHEA:42552.
